A lipid-related gene of Rattus norvegicus (LIPID MAPS Proteome Database).

EC Number: 2.3.1.-
Summary: displays calcium independent phospholipase activity toward phosphatidylcholine and phosphatidylethanolamine; may play a role in degradation of pulmonary surfactant phospholipids [RGD, Feb 2006]
Biophysicochemical Properties: pH dependence: Optimum pH is 4.5. ;
Enzyme Regulation: Transacylase activity is inhibited by MJ33
Function: Has transacylase and calcium-independent phospholipase A2 activity. Catalyzes the formation of 1-O-acyl-N- acetylsphingosine and the concomitant release of a lyso- phospholipid
Ptm: N-glycosylated
Similarity: Belongs to the AB hydrolase superfamily. Lipase family
Subcellular Location: Secreted {ECO:0000250 UniProtKB:Q8NCC3, ECO:0000250 UniProtKB:Q8VEB4}. Lysosome .
Tissue Specificity: Widely expressed. Expressed at highest levels in alveolar macrophages
KEGG pathways: Glycerophospholipid metabolism; Lysosome
GO function: calcium-independent phospholipase A2 activity (IDA); O-acyltransferase activity (IDA)
GO process: ceramide metabolic process (IEA); fatty acid metabolic process (IEA); phosphatidylcholine metabolic process (IMP)
GO component: extracellular vesicular exosome (IEA); lysosome (ISS); mitochondrion (IEA)
Domains: Alpha/Beta hydrolase fold; Lecithin:cholesterol/phospholipid:diacylglycerol acyltransferase

Together, these records describe Pla2g15, phospholipase A2, group XV (Rattus norvegicus).